MNXR153437: 3 hydroxyacyl CoA dehydratase 3 hydroxydodecanoyl CoA

Reaction: (3S)-3-hydroxydodecanoyl-CoA (MNXM1104711) = Trans Dodec 2 enoyl CoA (MNXM739105) + H2O (WATER)
Not balanced or not checked.
Compounds:
- (3S)-3-hydroxydodecanoyl-CoA (MNXM1104711; chebi:62558), C33H54N7O18P3S, charge -4, SMILES CCCCCCCCC[C@H](O)CC(=O)SCCNC(=O)CCNC(=O)[C@H](O)C(C)(C)COP(=O)([O-])OP(=O)([O-])OC[C@H]1O[C@@H](N2C=NC3=C2N=CN=C3N)[C@H](O)[C@@H]1OP(=O)([O-])[O-]
- Trans Dodec 2 enoyl CoA (MNXM739105; biggM:trans_dd2coa)
- H2O (WATER; mnx:WATER), H2O, charge 0, SMILES [H]O[H]
EC numbers: 4.2.1.17 (enoyl-CoA hydratase); 4.2.1.74 (medium-chain-enoyl-CoA hydratase)

The same reaction in each source database:
- BiGG ECOAH5_1 (3 hydroxyacyl CoA dehydratase 3 hydroxydodecanoyl CoA): H2O H2O + Trans Dodec 2 enoyl CoA C33H52N7O17P3S = (S)-3-Hydroxydodecanoyl-CoA
